EC 3.5.2.11: L-lysine-lactamase (BRENDA)
Reaction: (S)-2-aminohexano-6-lactam + H2O = L-lysine
Class: Hydrolases > Acting on carbon-nitrogen bonds, other than peptide bonds > In cyclic amides
Synonyms: L-alpha-aminocaprolactam hydrolase, L-lysinamidase, L-alpha-amino-epsilon-caprolactamase, L-alpha-amino-epsilon-caprolactam hydrolase

Protein:
- Papiliotrema laurentii [Fukumura 1979, Laber 1989, Crosby 1991]

Substrates and products:
- DL-alpha-amino-beta-caprolactam + H2O -> D-alpha-amino-beta-caprolactam + L-lysine; Papiliotrema laurentii [Crosby 1991]
- L-lysine-1,6-lactam + H2O -> L-lysine; Papiliotrema laurentii [Fukumura 1979, Laber 1989]

Metals and ions:
- Mg2+; Papiliotrema laurentii [Fukumura 1979]
- Mn2+; Papiliotrema laurentii [Fukumura 1979]

KM:
- 0.33 mM for L-alpha-amino-epsilon-caprolactam; Papiliotrema laurentii [Laber 1989]
- 2.6 mM for L-alpha-amino-epsilon-caprolactam; Papiliotrema laurentii [Fukumura 1979]

Molecular weight:
- 185000 Da (gel filtration); Papiliotrema laurentii [Fukumura 1979]

pH optimum:
- 9; Papiliotrema laurentii [Fukumura 1979, Laber 1989]

pH range:
- 8-9; Papiliotrema laurentii [Crosby 1991]

Temperature optimum:
- 37 °C (assay at); Papiliotrema laurentii [Laber 1989]
- 40 °C; Papiliotrema laurentii [Crosby 1991]

Application:
- synthesis (production of D-alpha-amino-beta-caprolactam and L-lysine as nutrient and food supplement); Papiliotrema laurentii [Crosby 1991]

References:
[Fukumura 1979] Fukumura, T.; Talbot, G.; Misono, H.; Teramura, Y.; Kato, K.; Soda, K. Purification and properties of a novel enzyme L-alpha-amino-epsilon-caprolactamase from Cryptococcus laurentii (1979), FEBS Lett., 89, 298-300.
[Laber 1989] Laber, B.; Amrhein, N. A spectrophotometric assay for meso-diaminopimelate decarboxylase and L-alpha-amino-epsilon-caprolactam hydrolase (1989), Anal. Biochem., 181, 297-301.
[Crosby 1991] Crosby, J. Synthesis of optically active compounds: A large scale perspective (1991), Tetrahedron, 47, 4789-4846.